Compound: N-Glycolyl-D-glucosamine
KEGG compound C03146

## Properties
* Formula: C8H15NO7
* Exact mass: 237.0849
* Mol weight: 237.2072

## Cross-references
* PubChem: 6034
* ChEBI: 27459 72626
* NIKKAJI: J2.740.845A
